CAPNS2: pathway-derived functional interactions
Reactome functional interaction network. Organism: Homo sapiens.

CAPNS2 acts on [catalysis] HTT, TLN1, VCL.
CAPNS2 is functionally linked, without direction, to [catalysis, inhibition] CDK5R1.
CAPNS2 is functionally linked, without direction, to [same complex, same reaction] CAPN1, CAPN2.
CAPNS2 is functionally linked, without direction, to [same reaction] CAPNS1.
CAPNS2 is inhibited by (-) [inhibition, same complex, same reaction, shared input] CAST.